IFITM3 (interferon induced transmembrane protein 3 (1-8U))
Signalling relations curated in SPIKE. Organism: Homo sapiens.

Interacts with: NAMPT (IP) [PMID 18486613]